Schematic depicting conceptual steps involved in the generation of in vitro models for human neurodegenerative disease research
The application of in vitro-derived human neurons in neurodegenerative disease modeling. Gary X. D’Souza, et al. J Neurosci Res. ;99(1):124-140. PMC7487003, F1

(A) Human induced pluripotent-derived neurons (hiPSC-Ns) and (B) induced neurons (iNs). (A) Human primary fibroblasts, or other somatic primary cell source from living or deceased subjects, are (1) reprogrammed back to the fetal state into hiPSCs through the introduction of defined transcription factors, (2) induction of the neural fate is achieved through dual SMAD signaling inhibition, resulting in neural stem cells (NSCs) and (3) neurons are differentiated with the aid of neurotrophic factors in addition to other small molecules. hiPSC-Ns capture a unique patient’s genome in a dish and can recapitulate many factors in neurodegenerative disease processes, especially those with a genetic driver. Other CNS cell types can be generated this in-vitro technology as well; hiPSCs can be differentiated into microglia by driving towards a hematopoietic lineage with small molecules, and NSCs can give rise to astrocytes and oligodendrocytes. (B) The same starting fibroblast cells can be directly converted to iNs by the introduction of neuronal-specific transcription factors and small molecule cocktails that include SMAD pathway inhibitors and cell cycle blockers. Cells undergoing direct conversion to iNs bypass the pluripotent fetal state and may retain more of the epigenetic signature of the starting donor cells, rendering them to more likely represent phenotypes which may occur with cellular age.
